Enzyme: cysteinolate racemase
EC 5.1.1.27
Also called: claA (gene name); cuyC (gene name); cysteinolic acid racemase

Reactions in KEGG:
* D-Cysteinolate <=> L-Cysteinolate (R13700)

Orthologs:
* cysteinolate racemase (claA, cuyC, K29282)
